# mmu-miR-486a-5p

Organism: Mus musculus
Source: miRTarBase
Content: experimentally tested microRNA to target interactions; genes are those of the organism named

Repressed targets with strong evidence (4):
- Foxo1 (forkhead box O1): Luciferase reporter assay, Western blot;qRT-PCR;Other (site UUAAGUGCCAGCUUUGUACAGGUCUUUU, GCACUUUCCUGUGCAGGAUGUUUG); Luciferase reporter assay, Other, Western blot;qRT-PCR;Other, rna-seq; PMID 20142475, 32273274
- Igf2bp3 (insulin-like growth factor 2 mRNA binding protein 3): Luciferase reporter assay, Western blotting, Microarray, Immunohistochemistry (IHC), qRT-PCR, ELISA; PMID 33692937
- Pax7 (paired box 7): Immunocytochemistry, Luciferase reporter assay, Microarray, Western blot (site CTCGGTCCTGTCTCAGTGCAGAGA, GTAGGAGAAGAGGTCTTGAGGTGACAGGA); PMID 21041476
- Pten (phosphatase and tensin homolog): Luciferase reporter assay, Western blot;qRT-PCR;Other (site GUGAGUAUAUUUGUAGUGGGGUACAGGA, ACAAAUAUGACGUGUACAGGAUAAUGCC); Immunofluorescence, Luciferase reporter assay, Microarray, qRT-PCR, Western blot; PMID 20142475, 24342526

Weak evidence from HITS-CLIP, PMID 19536157 (1):
Shc4

Weak evidence from HITS-CLIP, PMID 21258322 (8):
Aim2, Cnnm3, Gm7609, H2-Q4, Maoa, Ms4a6c, Nkain3, Tbc1d8b

Weak evidence from HITS-CLIP, PMID 23597149 (2):
- Zcchc9 (zinc finger, CCHC domain containing 9)
- Tns3 (tensin 3)
